Organism: Schizosaccharomyces pombe (strain 972 / ATCC 24843) (Fission yeast)

Member: Cytosolic neutral trehalase, gene ntp1, UniProt O42893, EC 3.2.1.28
  alpha,alpha-trehalose + H2O = alpha-D-glucose + beta-D-glucose [RHEA:32675] PMID:12153582, PMID:12943532
  Cofactors: Ca(2+)
  Regulation: May be activated by phosphorylation.
  Location: Cytoplasm
  Function: Hydrolyzes intracellular trehalose to glucose (PubMed:12153582). The disaccharide trehalose serves as a storage carbohydrate that is mobilized during nutrient stress and spore germination (PubMed:11094289). Together with tps1, regulates the level of trehalose as a protectant for cell integrity during heat, osmotic and oxidative stresses (PubMed:12943532, PubMed:15965643, PubMed:9495778, PubMed:9974219).
  Evidence for the pathway: curator inference

Pathway: Carbohydrate degradation in Schizosaccharomyces pombe (strain 972 / ATCC 24843) (Fission yeast).
